Reaction: 3''-deamino-3''-oxonicotianamine (MNXM1631) + NADP(+) (MNXM5) = 2'-deoxymugineate (MNXM727132) + NADPH (MNXM738702)
Not balanced or not checked.

The same reaction in each source database:
- ModelSEED: NADP + 3 H+ + 3''-Deamino-3''-oxonicotianamine = NADPH + 2'-Deoxymugineic acid

Names: 3''-deamino-3''-oxonicotianamine reductase; 1.1.1.285-RXN.c.brachyexp.NADP_NADPH
EC numbers: 1.1.1.285 (3''-deamino-3''-oxonicotianamine reductase)
Source identifiers: ModelSEED rxn38998
MetaNetX MNXR182674
